MNXR195893: reaction in the MetaNetX namespace

Reaction: Methyl (1R,12S,20R)-12-ethyl-14-oxa-8,17-diazahexacyclo[10.7.1.01,9.02,7.013,15.017,20]icosa-2,4,6,9-tetraene-10-carboxylate (MNXM1372048) + NADP(+) (MNXM5) + H2O (WATER) = (-)-tabersonine (MNXM728250) + O2 (MNXM735438) + NADPH (MNXM738702)
Mass and charge balanced.

The same reaction in each source database:
- KEGG R05866: Tabersonine + NADPH + H+ + Oxygen <=> Lochnericine + NADP+ + H2O
